An enzyme

The enzyme described above: Transferred to 1.14.14.157
EC 1.14.13.138
Class: Oxidoreductases > Acting on paired donors, with incorporation or reduction of molecular oxygen > With NADH or NADPH as one donor, and incorporation of one atom of oxygen into the other donor

[Comment]
* Transferred entry: indolin-2-one monooxygenase. Now EC 1.14.14.157, indolin-2-one monooxygenase

[History]
* EC 1.14.13.138 created 2012, deleted 2018
